MNXR178858: TRANS-RXNAVI-26524.ce.brachyexp.CPD-10760_CPD-10760

Reaction: PMF (MNXM01) [side 1] + beta-neuraminic acid (MNXM1108449) [side 1] = PMF (MNXM01) [side 2] + beta-neuraminic acid (MNXM1108449) [side 2]
Mass and charge balanced. Transport between compartments.
Compounds:
- PMF (MNXM01; mnx:PMF), H, charge 1, SMILES [H+]
- beta-neuraminic acid (MNXM1108449; chebi:49022), C9H17NO8, charge 0, SMILES N[C@H]1[C@H]([C@H](O)[C@H](O)CO)O[C@](O)(C(=O)O)C[C@@H]1O

The same reaction in each source database:
- ModelSEED rxn29571 (TRANS-RXNAVI-26524.ce.brachyexp.CPD-10760_CPD-10760): H+ [outside] + Neuraminic acid [outside] = H+ [inside] + Neuraminic acid [inside]
